Pathway: phosphatidylethanolamine biosynthesis
Organism: Xylella fastidiosa (strain Temecula1 / ATCC 700964)

Class: Phospholipid metabolism

Sub-pathway: phosphatidylethanolamine from CDP-diacylglycerol
Step 2 of 2: Phosphatidylserine decarboxylase proenzyme, gene psd (PD_0604), UniProt Q87DS7, EC 4.1.1.65
  a 1,2-diacyl-sn-glycero-3-phospho-L-serine + H(+) = a 1,2-diacyl-sn-glycero-3-phosphoethanolamine + CO2 [RHEA:20828]
  Cofactors: pyruvate
  Location: Cell membrane; Peripheral membrane protein
  Evidence for the pathway: by sequence model
